Tead2-Yap1-Yes1 complex
Organism: Mus musculus
Source: CORUM 5.0

Subunits:
Tead2
Yap1
Yes1